Possible Homo sapiens genes, matched automatically to the figure's text: KEAP1, BAX, MAF

Caption: Comparison between the computational geometries of the binding of the Nrf2 and PKLPs with a pocket of Keap1 protein: (a) Proposed schematic diagram of the Nrf2 signaling pathway mechanism of the PKLPs in the H2O2-induced Caco-2 cells; (b) Magnification of the interaction site of the Nrf2–Keap1 complex motif, and its binding geometry; (c) Magnification of the interaction between the Keap1 pocket and the PKLPs. Hydrogen bonds are represented by yellow dashed lines, and the related amino acid residues and peptides are highlighted in the picture.
Paper: Evaluation of Proanthocyanidins from Kiwi Leaves (Actinidia chinensis) against Caco-2 Cells Oxidative Stress through Nrf2-ARE Signaling Pathway. Ji-Min Lv, et al. Antioxidants (Basel). 2022 Jul;11(7):1367. PMC9312280, F4
Pathway figure: Evaluation of Proanthocyanidins from Kiwi Leaves (Actinidia chinensis) against Caco-2 Cells Oxidative Stress through Nrf2-ARE Signaling Pathway
